A biosynthetic gene cluster
Organism: Archangium violaceum Cb vi76 (NCBI taxon 1406225)
Biosynthetic class: PKS
Locus: KF479198.1
Annotation: completeness unknown, quality questionable.

Genes, in cluster order
- gphA (AHA38194.1; 279 aa, - strand): GphA. predicted role: biosynthetic, additional; domain order oMT
- gphB (AHA38195.1; 372 aa, - strand): GphB
- gphC (AHA38196.1; 404 aa, - strand): GphC
- gphD (AHA38197.1; 340 aa, - strand): GphD. predicted role: regulatory
- gphE (AHA38198.1; 191 aa, - strand): GphE
- gphF (AHA38199.1; 4927 aa, + strand): GphF. predicted role: biosynthetic; domain order GNAT - PKS_PP - PKS_KS(Hybrid-KS) - PKS_AT - PKS_DH - cMT - PKS_KR - ACP - PKS_KS(Hybrid-KS) - PKS_DH - cMT - PKS_KR - PKS_PP
- gphG (AHA38200.1; 4054 aa, + strand): GphG. predicted role: biosynthetic; domain order PKS_KS(Hybrid-KS) - PKS_AT - cMT - PKS_KR - PKS_PP - PKS_KS(Hybrid-KS) - PKS_DH - cMT - PKS_ER - PKS_KR - ACP
- gphH (AHA38201.1; 1637 aa, + strand): GphH. predicted role: biosynthetic; domain order PKS_KS(Hybrid-KS) - PKS_AT - cMT - PKS_PP
- gphI (AHA38202.1; 2214 aa, + strand): GphI. predicted role: biosynthetic; domain order PKS_KS(Modular-KS) - PKS_AT - PKS_DH - cMT - PKS_KR - PKS_PP
- gphJ (AHA38203.1; 1809 aa, + strand): GphJ. predicted role: biosynthetic; domain order PKS_KS(Hybrid-KS) - PKS_AT - PKS_DHt - PKS_KR - PKS_PP - Thioesterase
- gphK (AHA38204.1; 444 aa, + strand): GphK. predicted role: biosynthetic, additional; domains p450
- gphL (AHA38205.1; 416 aa, + strand): GphL. predicted role: biosynthetic, additional; domains DAO, Trp_halogenase
- gphM (AHA38206.1; 184 aa, - strand): GphM
- gphN (AHA38207.1; 663 aa, - strand): GphN
- gphP (AHA38209.1; 503 aa, - strand): GphP
- gphO (AHA38208.1; 189 aa, - strand): GphO
- gphQ (AHA38210.1; 46 aa, + strand): GphQ
- gphR (AHA38211.1; 297 aa, + strand): GphR
- gphS (AHA38212.1; 127 aa, - strand): GphS
- gphT (AHA38213.1; 425 aa, - strand): GphT
- gphU (AHA38214.1; 362 aa, - strand): GphU. predicted role: other

References: PMID 24298873

This cluster makes gephyronic acid (MIBiG BGC0000069).

Compounds
- gephyronic acid: C26H46O7, 470.3244 Da; SMILES CO[C@@H]([C@H](C)[C@@H](O)CC(O)=O)C(C)(C)C(=O)[C@@H](C)C[C@H](C)[C@H](O)[C@@]1(C)O[C@@H]1[C@@H](C)C=C(C)C; bioactivity: antifungal, cytotoxic; database ids npatlas:NPA01724